Organism: Mus musculus

Ligands in cell-cell communication lists:
- Cd55 (Complement decay-accelerating factor, GPI-anchored): listed by Baccin 2020, Cain 2020, CellChatDB v2, Ding 2016; ADGRE signalling; cell-cell contact; membrane ligand; curators' verdict: correct; PMID 31462748, 23447688
- Thy1 (Thy-1 membrane glycoprotein): listed by CellChatDB v2, ConnectomeDB2025; ADGRE signalling; cell-cell contact; inferred from the human pair; PMID 31462748, 22210915
- Cd55b (Complement decay-accelerating factor transmembrane isoform): listed by CellChatDB v2; ADGRE signalling; cell-cell contact; PMID 31462748
- Itga5 (Integrin alpha-5): listed by ConnectomeDB2025; inferred from the human pair; PMID 15576472
- Itgav+Itgb1: listed by CellChatDB v2; ADGRE signalling; cell-cell contact; PMID 31462748
- Itgav+Itgb3: listed by CellChatDB v2; ADGRE signalling; cell-cell contact; PMID 31462748
- Itgb1 (Integrin beta-1): listed by ConnectomeDB2025; inferred from the human pair; PMID 15576472
- Lpar1 (Lysophosphatidic acid receptor 1): listed by CellChatDB v2; ADGRE signalling; cell-cell contact; PMID 31462748
- Lpar2 (Lysophosphatidic acid receptor 2): listed by CellChatDB v2; ADGRE signalling; cell-cell contact; PMID 31462748
- Lpar3 (Lysophosphatidic acid receptor 3): listed by CellChatDB v2; ADGRE signalling; cell-cell contact; PMID 31462748
- Sftpd (Pulmonary surfactant-associated protein D): listed by CellChatDB v2; ADGRE signalling; cell-cell contact; PMID 31462748

Receptor: Adgre5
Protein name: Adhesion G protein-coupled receptor E5